# 1-Ethyl-2-benzimidazolinone
KEGG compound C13840
Also called: 1-EBIO

Properties
  Formula: C9H10N2O
  Exact mass: 162.0793
  Mol weight: 162.1885

Cross-references
  CAS: 10045-45-1
  PubChem: 854085
  ChEBI: 34076
  PDB-CCD: 0W8[PDBj]
  NIKKAJI: J241.245D
